4,4'-bisphenol F
Xenopus laevis, Comparative Toxicogenomics Database, MeSH C008745

4,4'-bisphenol F results in increased expression of mRNA:
- DLL1.L, HES1.L, HES4.L, KLF9.L, LGR5.L, NOTCH1.S, THIBZ.S, THRB.S (PMID 29323886)

Interactions in context:
- 4,4'-bisphenol F inhibits the reaction [Triiodothyronine results in increased expression of DIO3.L mRNA] (PMID 29323886)
- 4,4'-bisphenol F inhibits the reaction [Triiodothyronine results in increased expression of DLL1.L mRNA] (PMID 29323886)
- 4,4'-bisphenol F affects the reaction [Triiodothyronine results in increased expression of HES1.L mRNA] (PMID 29323886)
- 4,4'-bisphenol F inhibits the reaction [Triiodothyronine results in increased expression of HES4.L mRNA] (PMID 29323886)
- 4,4'-bisphenol F inhibits the reaction [Triiodothyronine results in increased expression of KLF9.L mRNA] (PMID 29323886)
- 4,4'-bisphenol F inhibits the reaction [Triiodothyronine results in increased expression of LGR5.L mRNA] (PMID 29323886)
- 4,4'-bisphenol F inhibits the reaction [Triiodothyronine results in increased expression of MMP11.L mRNA] (PMID 29323886)
- 4,4'-bisphenol F inhibits the reaction [Triiodothyronine results in increased expression of NOTCH1.S mRNA] (PMID 29323886)
- 4,4'-bisphenol F inhibits the reaction [Triiodothyronine results in increased expression of THIBZ.S mRNA] (PMID 29323886)
- 4,4'-bisphenol F inhibits the reaction [Triiodothyronine results in increased expression of THRB.S mRNA] (PMID 29323886)

Effects on cell and tissue processes:
- 4,4'-bisphenol F affects the reaction [[Triiodothyronine results in increased metamorphosis] which results in increased digestive tract morphogenesis], in Body Regions (PMID 29323886)
- 4,4'-bisphenol F affects the reaction [Triiodothyronine results in increased metamorphosis], in Body Regions (PMID 29323886)
- 4,4'-bisphenol F results in increased negative regulation of thyroid hormone mediated signaling pathway, in Intestines (PMID 29323886)
- 4,4'-bisphenol F results in increased negative regulation of thyroid hormone mediated signaling pathway, in Tail (PMID 29323886)
- 4,4'-bisphenol F results in increased positive regulation of Notch signaling pathway, in Intestines (PMID 29323886)
- 4,4'-bisphenol F inhibits the reaction [Triiodothyronine results in increased post-embryonic body morphogenesis], in Body Regions (PMID 29323886)
- 4,4'-bisphenol F affects regulation of post-embryonic development, in Intestines (PMID 29323886)
